bmf2 (ZFIN:ZDB-GENE-041210-319)
Organism: Danio rerio
Type: Gene Ontology causal activity model

Annotated activities:
- bmf2 acts causally upstream of or within positive regulation of apoptotic process [PMID 16888233]